iECDH1ME8569_1439: C4 photosynthetic carbon assimilation cycle, NAD-ME type
Organism: Escherichia coli DH1
2 reactions.
The model file names no subsystems; reactions are grouped by the subsystem or pathway that their identifiers have in BiGG, VMH, KEGG or MetaCyc, so a group may be only a fragment of its pathway.

Boundary reactions, extracellular space, leaves the system: L-Alanine; L-Aspartate.